A compound

Properties
Formula: C24H27NO8
Exact mass: 457.1737
Mol weight: 457.47

Reactions
4'-O-Desmethyl-3-O-acetylpapaveroxine + S-Adenosyl-L-methionine <=> this compound + S-Adenosyl-L-homocysteine (R11692, EC 2.1.1.352, 2.1.1.-)
this compound + H2O <=> Papaveroxine + Acetate (R11693, EC 3.1.1.105)
this compound + H2O <=> Narcotine hemiacetal + Acetate (R12347, EC 3.1.1.105)

Pathways
Isoquinoline alkaloid biosynthesis (map00950)
Metabolic pathways (map01100)
Biosynthesis of secondary metabolites (map01110)

Modules
Noscapine biosynthesis, (S)-reticuline => noscapine (M00946)

This compound is 3-O-Acetylpapaveroxine.
KEGG compound C21591

Cross-references
PubChem: 340125651
